EC 1.14.13.236: toluene 4-monooxygenase (BRENDA) (part 2 of 2)
Reaction: Toluene + NADH + H+ + O2 = 4-Methylphenol + NAD+ + H2O

Protein in Pseudomonas mendocina KR1: tmoA (Q00456), tmoB (Q00457), tmoE (Q00460) (Q00456, Q00457 an Q00460 are components TmoA, TmoB and TmoE of diiron hydroxylase T4MOH, respectively) [Schwartz 2008, Studts 2000]; tmoA (Q00456) (isoform TmoA) [Feingersch 2008]; tmoA (Q6Q8Q7), tmoB (Q6Q8Q6), tmoC (Q6Q8Q5), tmoD (Q6Q8Q4), tmoE (Q6Q8Q3), tmoF (Q6Q8Q2) (Q6Q8Q7 i.e. subunit TmoA, Q6Q8Q6 i.e. subunit TmoB, Q6Q8Q5 i.e. subunit TmoC, Q6Q8Q4 i.e. subunit TmoD, Q6Q8Q3 i.e. subunit TmoE, Q6Q8Q2 i.e. subunit TmoF) [Brouk 2010a, Tao 2004, Brouk 2010b]; tmoA (Q00456) [Tao 2005]; tmoA (Q00456), tmoB (Q00457), tmoE (Q00460), tmoC (Q00458), tmoD (Q00459) (Q00456, Q00457 an Q00460 are components TmoA, TmoB and TmoE of diiron hydroxylase T4MOH, respectively, Q00458 i.e. Rieske-type ferredoxin T4MOC, Q00459 i.e. effector protein T4MOD) [Pikus 1996, Moe 2006, Nolan 2007, Whited 1991]; tmoA (Q00456) (tmoA polypeptide of the hydroxylase component) [Pikus 1997]; tmoC (Q00458) (ferredoxin subunit TmoC) [Xia 1999]; tmoA (Q00456) (subunit TmoA) [Pikus 2000, Elsen 2009]; tmoD (Q00459) (effector protein T4moD) [Hemmi 2001]; tmoA (Q00456), tmoB (Q00457), tmoE (Q00460) (Q00456, Q00457 and Q00460 are components TmoA, TmoB and TmoE of diiron hydroxylase T4MOH, respectively) [Moe 2004]; tmoA (Q00456), tmoB (Q00457), tmoE (Q00460), tmoD (Q00459) (Q00456, Q00457 an Q00460 are components TmoA, TmoB and TmoE of diiron hydroxylase T4MOH, respectively, Q00459 i.e. effector protein T4MOD) [Bailey 2012]; tmoF (Q03304) [Acheson 2015]; tmoA (Q00456), tmoB (Q00457), tmoE (Q00460) (Q00456, Q00457 an Q00460 are components TmoA, TmoB and TmoE of diiron hydroxylase T4MOH) [Brouk 2009]; tmoA (Q00456), tmoB (Q00457), tmoC (Q00458), tmoD (Q00459) (Q00456 i.e. subunit TmoA, Q00457 i.e. subunit TmoB, Q00458 i.e. subunit TmoC, Q00459 i.e. subunit TmoD, Q00458 i.e. subunit TmoE) [Yen 1991]; tmoF (Q03304) (electron transfer component TmoF) [Yen 1992]
Substrates and products in Pseudomonas mendocina KR1: methyl 4-tolyl sulfide + NADH + H+ + O2 -> methyl 4-tolyl sulfoxide + NAD+ + H2O (pro-R)-sulfoxide, 41% enantiomeric excess [Feingersch 2008]; methyl phenyl sulfide + NADH + H+ + O2 -> methyl phenyl sulfoxide + NAD+ + H2O (pro-S)-sulfoxide, 86% enantiomeric excess [Feingersch 2008]; toluene + NADH + H+ + O2 -> 4-methylphenol + NAD+ + H2O [Feingersch 2008, Pikus 1996, Studts 2000]; benzene + NADH + H+ + O2 -> phenol + NAD+ + H2O [Tao 2005]; naphthalene + NADH + H+ + O2 -> 2-naphthol + NAD+ + H2O [Tao 2005]; 2-xylene + NADH + H+ + O2 -> 3,4-dimethylphenol + NAD+ + H2O (product: 95% 3,4-dimethylphenol plus 5% 2-methyl benzyl alcohol) [Pikus 1997]; 3-xylene + NADH + H+ + O2 -> 2,4-dimethylphenol + NAD+ + H2O (product: 97% 2,4-dimethylphenol plus 2.5% 3-methyl benzyl alcohol plus 0.5% 3,5-dimethylphenol) [Pikus 1997]; 4-xylene + NADH + H+ + O2 -> 2,5-dimethylphenol + 4-methyl benzyl alcohol + NAD+ + H2O (product: 82% 2,5-dimethylphenol plus 18% 4-methyl benzyl alcohol) [Pikus 1997]; benzene + NADH + H+ + O2 -> phenol + NAD+ + H2O (product: sole product) [Pikus 1997]; highly specific for para hydroxylation of toluene, o-xylene, m-xylene [Pikus 1997]; toluene + NADH + H+ + O2 -> 4-methylphenol + NAD+ + H2O (product: 96% 4-methylphenol plus 2.8% 3-methylphenol plus 0.4% 2-methylphenol plus 0.8% benzyl alcohol) [Pikus 2000]; 1,1-diethylcyclopropane + NADH + H+ + O2 -> ? + NAD+ + H2O [Moe 2004]; 1,1-dimethylcyclopropane + NADH + H+ + O2 -> ? + NAD+ + H2O [Moe 2004]; products are consistent with both radical rearrangement and cation ring expansion. Products show high-fidelity incorporation of an O-atom from O2 in the un-rearranged and radical-rearranged products, while the O-atom found in the cation ring-expansion products is predominantly obtained by reaction with H2O [Moe 2004]; norcarane + NADH + H+ + O2 -> endo-2-norcaranol + exo-2-norcaranol + endo-3-norcaranol + NAD+ + H2O (product: 72% coupling, 47.5% endo-2-norcaranol, 39.2% exo-2- and endo-3-norcaranol, 8.8% exo-3-norcaranol) [Moe 2004]; toluene + NADH + H+ + O2 -> 4-methylphenol + NAD+ + H2O (product: 94% coupling) [Moe 2004]; anisole + NADH + H+ + O2 -> 4-methoxyphenol + NAD+ + H2O (product: 87% efficiency) [Elsen 2009]; benzene + NADH + H+ + O2 -> phenol + NAD+ + H2O (product: 98% efficiency) [Elsen 2009]; chlorobenzene + NADH + H+ + O2 -> 4-chlorophenol + NAD+ + H2O (product: 39% efficiency) [Elsen 2009]; nitrobenzene + NADH + H+ + O2 -> 4-nitrophenol + NAD+ + H2O (product: 12% efficiency) [Elsen 2009]
Substrates and products in Pseudomonas mendocina KR1: toluene + NADH + H+ + O2 -> 4-methylphenol + NAD+ + H2O (product: 194% efficiency) [Elsen 2009]; 2 fluorobenzene + NADH + H+ + O2 -> 4-fluorophenol + 4-fluorocatechol + NAD+ + H2O (product: whole-cell reaction, the predominant product is either 4-fluorophenol or 4-fluorocatechol depending on the ratio of biocatalyst to substrate concentration) [Nolan 2007]; 2-phenylethanol + 2 NADH + 2 H+ + O2 -> 3,4-dihydroxyphenylethanol + 2 NAD+ + 2 H2O (product: reaction of mutants I100A, I100S, I100G) [Brouk 2009]; 2-phenylethanol + NADH + H+ + O2 -> m-tyrosol + p-tyrosol + NAD+ + H2O (product: 63% m-tyosol + 37% p-tyrosol) [Brouk 2009]; m-tyrosol + 2 NADH + 2 H+ + O2 -> 3,4-dihydroxyphenylethanol + 2 NAD+ + 2 H2O (product: mutants I100A, I100S, I100D, I100V and I100G hydroxylate m-tyrosol to form 3,4-dihydroxyphenylethanol with conversion of 55%, 50%, 2%, 3% and 18%, respectively) [Brouk 2009]; no substrates for wild-type: o-tyrosol, m-tyrosol, p-tyrosol [Brouk 2009]; o-tyrosol + 2 NADH + 2 H+ + O2 -> 2,3-dihydroxyphenylethanol + 2 NAD+ + 2 H2O (product: mutants I100A, I100S and I100G hydroxylate p-tyrosol to form 3,4-dihydroxyphenylethanol with 24%, 11% and 13% conversion, respectively, respectively) [Brouk 2009]; experiments with p-deuterotoluene lead to the isolation of p-cresol which retains 68% of the deuterium initially present in the parent molecule. When incubated with toluene in the presence of 1802, the oxygen in p-cresol is derived from molecular oxygen [Whited 1991]; toluene + NADH + H+ + O2 -> p-cresol + NAD+ + H2O [Whited 1991]; m-cresol + NADH + H+ + O2 -> 4-methylcatechol + NAD+ + H2O (product: 100% 4-methylcatechol) [Tao 2004]; o-cresol + NADH + H+ + O2 -> 3-methylcatechol + NAD+ + H2O (product: 91% 3-methylcatechol + 9% methylhydroquinone) [Tao 2004]; o-methoxyphenol + NADH + H+ + O2 -> 4-methoxyresorcinol + 3-methoxycatechol + NAD+ + H2O (product: 87% 4-methoxyresorcinol, 11% 3-methoxycatechol, and 2% methoxyhydroquinone) [Tao 2004]; p-cresol + NADH + H+ + O2 -> 4-methylcatechol + NAD+ + H2O (product: 100% 4-methylcatechol) [Tao 2004]; toluene + NADH + H+ + O2 -> 4-methylphenol + NAD+ + H2O (product: 96% 4-methylphenol + 3% 3-methylphenol) [Tao 2004]; methyl p-tolyl sulfide + NADH + H+ + O2 -> methyl p-tolyl sulfoxide + NAD+ + H2O [Brouk 2010b]; phenylethanol + NADH + H+ + O2 -> m-tyrosol + p-tyrosol + NAD+ + H2O (product: 63% m-tyrosol + 37% p-tyrosol) [Brouk 2010b]; styrene + NADH + H+ + O2 -> styrene epoxide + NAD+ + H2O [Brouk 2010b]

Protein in Burkholderia cepacia: Q9ANX2 (isoform TomA3) [Feingersch 2008, Brouk 2009]; studied in [Keener 2001]
Substrates and products in Burkholderia cepacia: methyl 4-tolyl sulfide + NADH + H+ + O2 -> methyl 4-tolyl sulfoxide + NAD+ + H2O (pro-S)-sulfoxide, 11% enantiomeric excess [Feingersch 2008]; methyl phenyl sulfide + NADH + H+ + O2 -> methyl phenyl sulfoxide + NAD+ + H2O (pro-S)-sulfoxide, 51% enantiomeric excess [Feingersch 2008]; toluene + NADH + H+ + O2 -> 4-methylphenol + NAD+ + H2O [Feingersch 2008]; 2-phenylethanol + NADH + H+ + O2 -> o-tyrosol + m-tyrosol + NAD+ + H2O (product: 64% o-tyrosol + 36% m-tyrosol) [Brouk 2009]; m-tyrosol + 2 NADH + 2 H+ + O2 -> 2,3-dihydroxyphenylethanol + 2 NAD+ + 2 H2O (product: 9% 2,3-dihydroxyphenylethanol) [Brouk 2009]; no substrates for wild-type: o-tyrosol, m-tyrosol, p-tyrosol [Brouk 2009]; o-tyrosol + NADH + H+ + O2 -> 2,3-dihydroxyphenylethanol + NAD+ + H2O (product: 83% 2,3-dihydroxyphenylethanol) [Brouk 2009]; p-tyrosol + 2 NADH + 2 H+ + O2 -> 3,4-dihydroxyphenylethanol + 2 NAD+ + 2 H2O (product: 10% 3,4-dihydroxyphenylethanol) [Brouk 2009]
Inhibitors (-) in Burkholderia cepacia: phenylacetylene (selectively inhibits growth on toluene, but not on p-cresol, i.e. the toluene 4-monooxygenase pathway. Inhibition is irreversible) [Keener 2001]
Variants in Burkholderia cepacia: V106A initial thioanisole sulfoxidation is improved by 1.65fold [Feingersch 2008]; V106E initial thioanisole sulfoxidation is improved by 1.72fold [Feingersch 2008]; V106L initial thioanisole sulfoxidation is decreased by 0.43fold [Feingersch 2008]; V106M mutant oxidizes methyl phenyl sulfide to the corresponding sulfoxide at a rate of 3.0 nmol/min/mg protein compared with 1.6 for the wild-type enzyme, and the enantiomeric excess (pro-S) increases from 51% for the wild type to 88% for this mutant. Function of residue V106 is the proper positioning or docking of the substrate with respect to the diiron atoms [Feingersch 2008]; V106S initial thioanisole sulfoxidation is decreased by 0.8fold [Feingersch 2008]
Application in Burkholderia cepacia: synthesis (synthesis of hydroxytyrosol, a phenol present in olives, via double hydroxylation of 2-phenylethanol employing toluene monooxygenases as biocatalysts) [Brouk 2009]; analysis (use of selective inhibitor phenylacetylene to differentiate toluene-degrading isolates from an aquifer) [Keener 2001]
Names used in Burkholderia cepacia: TomA3 [Feingersch 2008]; TOM [Brouk 2009]
KM (mM) in Burkholderia cepacia: 0.068 methyl 4-tolyl sulfide whole-cell assay, 25°C, pH not specified in the publication [Feingersch 2008]; 0.129 methyl phenyl sulfide whole-cell assay, 25°C, pH not specified in the publication [Feingersch 2008]
Specific activity (µmol/min/mg) in Burkholderia cepacia: 0.5 substrate methyl 4-tolyl sulfide, whole-cell assay, 25°C, pH not specified in the publication [Feingersch 2008]; 1.6 substrate methyl phenyl sulfide, whole-cell assay, 25°C, pH not specified in the publication [Feingersch 2008]

Protein in Burkholderia cepacia G4: Q9ANX2 (isoform TomA3) [Feingersch 2008, Brouk 2009]; studied in [Keener 2001]
Substrates and products in Burkholderia cepacia G4: methyl 4-tolyl sulfide + NADH + H+ + O2 -> methyl 4-tolyl sulfoxide + NAD+ + H2O (pro-S)-sulfoxide, 11% enantiomeric excess [Feingersch 2008]; methyl phenyl sulfide + NADH + H+ + O2 -> methyl phenyl sulfoxide + NAD+ + H2O (pro-S)-sulfoxide, 51% enantiomeric excess [Feingersch 2008]; toluene + NADH + H+ + O2 -> 4-methylphenol + NAD+ + H2O [Feingersch 2008]; 2-phenylethanol + NADH + H+ + O2 -> o-tyrosol + m-tyrosol + NAD+ + H2O (product: 64% o-tyrosol + 36% m-tyrosol) [Brouk 2009]; m-tyrosol + 2 NADH + 2 H+ + O2 -> 2,3-dihydroxyphenylethanol + 2 NAD+ + 2 H2O (product: 9% 2,3-dihydroxyphenylethanol) [Brouk 2009]; no substrates for wild-type: o-tyrosol, m-tyrosol, p-tyrosol [Brouk 2009]; o-tyrosol + NADH + H+ + O2 -> 2,3-dihydroxyphenylethanol + NAD+ + H2O (product: 83% 2,3-dihydroxyphenylethanol) [Brouk 2009]; p-tyrosol + 2 NADH + 2 H+ + O2 -> 3,4-dihydroxyphenylethanol + 2 NAD+ + 2 H2O (product: 10% 3,4-dihydroxyphenylethanol) [Brouk 2009]

Protein in Pseudomonas sp. M4: A0A0D3QM77, A0A0D3QME2, A0A0D3QLU4, A0A0D3QM47, A0A0D3QMJ7, A0A0D3QM80 (A0A0D3QM77 i.e. subunit TmoA, A0A0D3QME2 i.e. subunit TmoB, A0A0D3QLU4 i.e. subunit TmoC, A0A0D3QM47 i.e. subunit TmD, A0A0D3QMJ7 i.e. subunit TmoE, A0A0D3QM80 i.e. subunit TmoF) [Loprasert 2015]
Substrates and products in Pseudomonas sp. M4: 2 indole + 3 NADH + 3 H+ + 3 O2 -> indirubin + 3 NAD+ + 3 H2O (product: reaction via C-3 oxidation to indoxyl, oxidation to isatin, and recombinantion of isatin and indoxyl to indirubin) [Loprasert 2015]
Cloning in Pseudomonas sp. M4: expression in Escherichia coli [Loprasert 2015]
Application in Pseudomonas sp. M4: synthesis (development of a two-phase (dioctyl phthalate/aqueous medium) culture system to obtain maximal indirubin from indole. A 50% (v/v) dioctyl phthalate two-phase system using tryptophan medium containing 3 mM cysteine, 5 mM indole, and 1 mM isatin yields 102.4 mg/l of indirubin with no conversion of indole to indigo) [Loprasert 2015]

Protein in uncultured bacterium: isolated from a tar oil-contaminated site [Bouhajja 2017]
Variants in uncultured bacterium: identification of three more toluene monooxygenase-encoding operons. Data suggest the important role of plasmids in the spread of toluene degradative capacity [Bouhajja 2017]
Cloning in uncultured bacterium: expression in Cupriavidus metallidurans [Bouhajja 2017]

References:
[Schwartz 2008] Schwartz, J.K.; Wei, P.P.; Mitchell, K.H.; Fox, B.G.; Solomon, E.I. Geometric and electronic structure studies of the binuclear nonheme ferrous active site of toluene-4-monooxygenase: parallels with methane monooxygenase and insight into the role of the effector proteins in O2 activation (2008), J. Am. Chem. Soc., 130, 7098-7109.
[Feingersch 2008] Feingersch, R.; Shainsky, J.; Wood, T.K.; Fishman, A. Protein engineering of toluene monooxygenases for synthesis of chiral sulfoxides (2008), Appl. Environ. Microbiol., 74, 1555-1566.
[Brouk 2010a] Brouk, M.; Nov, Y.; Fishman, A. Improving biocatalyst performance by integrating statistical methods into protein engineering (2010), Appl. Environ. Microbiol., 76, 6397-6403.
[Bouhajja 2017] Bouhajja, E.; McGuire, M.; Liles, M.R.; Bataille, G.; Agathos, S.N.; George, I.F. Identification of novel toluene monooxygenase genes in a hydrocarbon-polluted sediment using sequence- and function-based screening of metagenomic libraries (2017), Appl. Microbiol. Biotechnol., 101, 797-808.
[Tao 2005] Tao, Y.; Bentley, W.E.; Wood, T.K. Phenol and 2-naphthol production by toluene 4-monooxygenases using an aqueous/dioctyl phthalate system (2005), Appl. Microbiol. Biotechnol., 68, 614-621.
[Pikus 1996] Pikus, J.D.; Studts, J.M.; Achim, C.; Kauffmann, K.E.; Muenck, E.; Steffan, R.J.; McClay, K.; Fox, B.G. Recombinant toluene-4-monooxygenase: catalytic and Moessbauer studies of the purified diiron and rieske components of a four-protein complex (1996), Biochemistry, 35, 9106-9119.
[Pikus 1997] Pikus, J.D.; Studts, J.M.; McClay, K.; Steffan, R.J.; Fox, B.G. Changes in the regiospecificity of aromatic hydroxylation produced by active site engineering in the diiron enzyme toluene 4-monooxygenase (1997), Biochemistry, 36, 9283-9289.
[Xia 1999] Xia, B.; Pikus, J.D.; Xia, W.; McClay, K.; Steffan, R.J.; Chae, Y.K.; Westler, W.M.; Markley, J.L.; Fox, B.G. Detection and classification of hyperfine-shifted 1H, 2H, and 15N resonances of the Rieske ferredoxin component of toluene 4-monooxygenase (1999), Biochemistry, 38, 727-739.
[Pikus 2000] Pikus, J.D.; Mitchell, K.H.; Studts, J.M.; McClay, K.; Steffan, R.J.; Fox, B.G. Threonine 201 in the diiron enzyme toluene 4-monooxygenase is not required for catalysis (2000), Biochemistry, 39, 791-799.
[Hemmi 2001] Hemmi, H.; Studts, J.M.; Chae, Y.K.; Song, J.; Markley, J.L.; Fox, B.G. Solution structure of the toluene 4-monooxygenase effector protein (T4moD) (2001), Biochemistry, 40, 3512-3524.
[Moe 2004] Moe, L.A.; Hu, Z.; Deng, D.; Austin, R.N.; Groves, J.T.; Fox, B.G. Remarkable aliphatic hydroxylation by the diiron enzyme toluene 4-monooxygenase in reactions with radical or cation diagnostic probes norcarane, 1,1-dimethylcyclopropane, and 1,1-diethylcyclopropane (2004), Biochemistry, 43, 15688-15701.
[Moe 2006] Moe, L.A.; McMartin, L.A.; Fox, B.G. Component interactions and implications for complex formation in the multicomponent toluene 4-monooxygenase (2006), Biochemistry, 45, 5478-5485.
[Elsen 2009] Elsen, N.L.; Bailey, L.J.; Hauser, A.D.; Fox, B.G. Role for threonine 201 in the catalytic cycle of the soluble diiron hydroxylase toluene 4-monooxygenase (2009), Biochemistry, 48, 3838-3846.
[Bailey 2012] Bailey, L.J.; Acheson, J.F.; McCoy, J.G.; Elsen, N.L.; Phillips, G.N.; Fox, B.G. Crystallographic analysis of active site contributions to regiospecificity in the diiron enzyme toluene 4-monooxygenase (2012), Biochemistry, 51, 1101-1113.
[Acheson 2015] Acheson, J.F.; Moseson, H.; Fox, B.G. Structure of T4moF, the toluene 4-monooxygenase ferredoxin oxidoreductase (2015), Biochemistry, 54, 5980-5988.
[Nolan 2007] Nolan, L.C.; OConnor, K.E. Use of Pseudomonas mendocina, or recombinant Escherichia coli cells expressing toluene-4-monooxygenase, and a cell-free tyrosinase for the synthesis of 4-fluorocatechol from fluorobenzene (2007), Biotechnol. Lett., 29, 1045-1050.
[Brouk 2009] Brouk, M.; Fishman, A. Protein engineering of toluene monooxygenases for synthesis of hydroxytyrosol (2009), Food Chem., 116, 114-121.
[Whited 1991] Whited, G.M.; Gibson, D.T. Toluene-4-monooxygenase, a three-component enzyme system that catalyzes the oxidation of toluene to p-cresol in Pseudomonas mendocina KR1 (1991), J. Bacteriol., 173, 3010-3016.
[Yen 1991] Yen, K.M.; Karl, M.R.; Blatt, L.M.; Simon, M.J.; Winter, R.B.; Fausset, P.R.; Lu, H.S.; Harcourt, A.A.; Chen, K.K. Cloning and characterization of a Pseudomonas mendocina KR1 gene cluster encoding toluene-4-monooxygenase (1991), J. Bacteriol., 173, 5315-5327.
[Yen 1992] Yen, K.M.; Karl, M.R. Identification of a new gene, tmoF, in the Pseudomonas mendocina KR1 gene cluster encoding toluene-4-monooxygenase (1992), J. Bacteriol., 174, 7253-7261.
[Tao 2004] Tao, Y.; Fishman, A.; Bentley, W.E.; Wood, T.K. Altering toluene 4-monooxygenase by active-site engineering for the synthesis of 3-methoxycatechol, methoxyhydroquinone, and methylhydroquinone (2004), J. Bacteriol., 186, 4705-4713.
[Keener 2001] Keener, W.K.; Watwood, M.E.; Schaller, K.D.; Walton, M.R.; Partin, J.K.; Smith, W.A.; Clingenpeel, S.R. Use of selective inhibitors and chromogenic substrates to differentiate bacteria based on toluene oxygenase activity (2001), J. Microbiol. Methods, 46, 171-185.
[Brouk 2010b] Brouk, M.; Derry, N.; Shainsky, J.; Zelas, Z.; Boyko, Y.; Dabush, K.; Fishman, A. The influence of key residues in the tunnel entrance and the active site on activity and selectivity of toluene-4-monooxygenase (2010), J. Mol. Catal. B, 66, 72-80.
[Loprasert 2015] Loprasert, S. Cloning of toluene 4-monooxygenase genes and application of two-phase system to the production of the anticancer agent, indirubin (2015), Mol. Biotechnol., 57, 720-726.
[Studts 2000] Studts, J.M.; Mitchell, K.H.; Pikus, J.D.; McClay, K.; Steffan, R.J.; Fox, B.G. Optimized expression and purification of toluene 4-monooxygenase hydroxylase (2000), Protein Expr. Purif., 20, 58-65.